MNXR199162: reaction in the MetaNetX namespace

Reaction: 4-Hydroxycinnamoylmethane + H2O = 4-hydroxy-4-(4-hydroxyphenyl)butan-2-one
Mass and charge balanced.
Compounds:
- 4-Hydroxycinnamoylmethane (MNXM1363455; keggC:C12088), C10H10O2, charge 0, SMILES CC(=O)/C=C/C1=CC=C(O)C=C1
- H2O (WATER; mnx:WATER), H2O, charge 0, SMILES [H]O[H]
- 4-hydroxy-4-(4-hydroxyphenyl)butan-2-one (MNXM1378118; chebi:193192), C10H12O3, charge 0, SMILES CC(=O)CC(O)C1=CC=C(O)C=C1

The same reaction in each source database:
- KEGG R13079: 4-Hydroxy-4-(4-hydroxyphenyl)-butan-2-one <=> 4-Hydroxycinnamoylmethane + H2O
